Cellular events and signaling elements involved in the regulation of SHH expression, GLI activation, and mediation of the Hh activation-induced cellular response
Frequent Deregulations in the Hedgehog Signaling Network and Cross-Talks with the Epidermal Growth Factor Receptor Pathway Involved in Cancer Progression and Targeted Therapies. Murielle Mimeault, et al. Pharmacol Rev. 2010 Sep;62(3):497-524. PMC2964899, F5

Cellular events and signaling elements involved in the regulation of SHH expression, GLI activation, and mediation of the Hh activation-induced cellular response. The increase of the SHH expression, which might be induced during tissue regeneration in homeostatic conditions, and after an adaptive response to tissue injury, ischemia and hypoxia, chronic inflammation, and cancer progression, is indicated. The potential cellular signaling elements involved in the regulation of the SHH expression are also indicated. These intracellular signaling components include NF-κB, PI3K/Akt, and K-RAS, which might be induced through the stimulation of different growth factor and cytokine signaling pathways in normal and cancer cells. The possibility of SHH-dependent and -independent activation of GLI1 and GLI2 transcriptional activators by different growth factor pathways is also indicated. In addition, the potential biological effects induced through stimulation of GLI protein-induced Hh target gene expression in normal and cancer cells are also indicated. ER-α, estrogen receptor α; PDGF, platelet-derived growth factor; RORα, retinoid-related orphan receptor α; TNF-α, tumor necrosis factor-α.

Text mining of the figure suggests these Homo sapiens genes: EGF, IL1A, RORA, SHH, EGFR, PDGFRA, CTNNB1, GLI1
